hsa-miR-1269a
Mus musculus, miRTarBase

Content: experimentally tested microRNA to target interactions; genes are those of the organism named

Weak evidence from HITS-CLIP聽, PMID 24038734 (1):
- Map4 (microtubule-associated protein 4)
